Class: protein

Members:
- butyrophilin like 3: BTNL3 (butyrophilin like 3)
- butyrophilin like 8: BTNL8 (butyrophilin like 8)
- butyrophilin subfamily 3 member A1: BTN3A1 (butyrophilin subfamily 3 member A1)

Target family: Butyrophilin and butyrophilin-like proteins